OSI1 (SGD:S000001554)
Organism: Saccharomyces cerevisiae S288C
Type: Gene Ontology causal activity model

Annotated activities:
- OSI1 has aldehyde dehydrogenase (NAD+) activity [direct assay: PMID 29034432]
- OSI1 acts in cellular detoxification of aldehyde [mutant phenotype: PMID 19854918]
Other statements:
- OSI1 (located in cytoplasm) [high throughput direct assay: PMID 14562095]